RAB6A (RAB6A, member RAS oncogene family)
Signalling relations curated in SPIKE. Organism: Homo sapiens.

Member of: Rab GTPases (family)
Upstream: ATM regulates (effect not stated) RAB6A by phosphorylation. Homolog of Mice gene Rab6 ID 19346 [Matsuoka 2007, PMID 17525332]
Interacts with: OCRL [PMID 16902405]; RABAC1 (IP) [PMID 16189514]; PMM1 (IP) [PMID 16189514]; DCTN1 [PMID 16902405]; TMF1 (IP) [PMID 16713569]; HLA-B (IP) [PMID 17353931]; GCC1 (IP) [PMID 16713569]